Complex: Kv4.2-Dpp10 channel complex
Organism: Rattus norvegicus
Source: CORUM 5.0

Subunits:
- Dpp10
- Kcnd2